Relations of Homo sapiens PNLIPRP2 in KEGG, through Pathway Commons
The pairs below are inferred automatically from reactions and complexes. Any citations are for those, not for the pair itself.

PNLIPRP2 catalyses a step that follows the step catalysed by LIPA; RPE65.
PNLIPRP2 catalyses a step that precedes the step catalysed by ACER3.